Curated chemical-gene interactions, Comparative Toxicogenomics Database
Organism: Canis lupus familiaris

Interactions in context:
- CYP2B6 protein results in increased hydroxylation of the compound (PMID 12637241)
- CYP3A12 protein results in increased hydroxylation of the compound (PMID 12637241)

Compound: Warfarin (MeSH D014859)
